10methyl stearyoyl-ACP (cpd16000) in ModelSEED biochemistry

formula C30H57N2O8PRS, charge -1, mass 637.0

BiGG mstrACP

Formed in:
- ATP + ACP + 10-methylstearic acid <=> PPi + AMP + H+ + 10methyl stearyoyl-ACP (rxn10658)
Consumed in:
- 1-Acyl-sn-glycerol 3-phosphate (branched C19:0) + 10methyl stearyoyl-ACP <=> ACP + 1,2-sn-glycerol 3-phosphate (rxn10628)
- 2 H+ + Glycerol-3-phosphate + 10methyl stearyoyl-ACP <=> ACP + 1-Acyl-sn-glycerol 3-phosphate (branched C19:0) (rxn10645)
- H+ + 1-hexadecanoyl-sn-glycerol 3-phosphate + 10methyl stearyoyl-ACP <=> ACP + 1,2-sn-glycerol 3-phosphate (rxn10670)
- H+ + 1-hexadecanoyl-sn-glycerol 3-phosphate + 10methyl stearyoyl-ACP <=> ACP + 1-2-sn-glycerol-3-phosphate-C16-C19 (rxn13425)
- H+ + 1-Acyl-sn-glycerol 3-phosphate (branched C19:0) + 10methyl stearyoyl-ACP <=> ACP + 1-2-sn-glycerol-3-phosphate-C19-C19 (rxn13426)